EC 1.16.1.9: ferric-chelate reductase (NADPH) (BRENDA)
Reaction: 2 Fe(II)-siderophore + NADP+ + H+ = 2 Fe(III)-siderophore + NADPH
Class: Oxidoreductases > Oxidizing metal ions > With NAD+ or NADP+ as acceptor
Synonyms: FCR, Fe(III)-chelate reductase, ferredoxin-NADP(+) oxidoreductase, ferredoxin-NADP+ oxidoreductase, ferri-siderophore reductase, ferric chelate reductase, ferric reductase, ferric siderophore reductase, ferric-chelate reductase, FNR(S), FNRS, FRO1, FRO2, YqjH

Schagerloef, U.; Wilson, G.; Hebert, H.; Al-Karadaghi, S.; Haegerhaell, C. Transmembrane topology of FRO2, a ferric chelate reductase from Arabidopsis thaliana (2006), Plant Mol. Biol., 62, 215-221.
Organisms: Arabidopsis thaliana
Cofactors: FAD (contains FAD); flavocytochrome b
Localisation: membrane (a transmembrane protein)
Names used: ferric chelate reductase; FRO2

Bamford, V.; Armour, M.; Mitchell, S.; Cartron, M.; Andrews, S.; Watson, K. Preliminary X-ray diffraction analysis of YqjH from Escherichia coli: A putative cytoplasmic ferri-siderophore reductase (2008), Acta Crystallogr. Sect. F, 64, 792-796.
Organisms: Escherichia coli
Substrates and products: an Fe(III)-siderophore + NADPH -> Fe(II) + an apo-siderophore + NADP+ + H+
Cofactors: FAD (contains FAD); NADPH
Localisation: cytoplasm
Subunits: x * 32400, His-tagged enzyme, SDS-PAGE; x * 32412, His-tagged enzyme, calculated from amino acid sequence
Molecular weight: 32400 Da (x * 32400, His-tagged enzyme, SDS-PAGE); 32412 Da (x * 32412, His-tagged enzyme, calculated from amino acid sequence)
Crystal structure: hanging drop vapor diffusion method, using 0.1 M succinic acid-sodium phosphate dibasic-glycine buffer pH 4.0 and 18% (w/v) PEG 1500
Cloning: expressed in Escherichia coli BL21(DE3) cells
Purification: Ni-NTA-Sepharose column chromatography and DEAE Sepharose column chromatography
Names used: ferri-siderophore reductase; YqjH

Miethke, M.; Hou, J.; Marahiel, M. The siderophore-interacting protein YqjH acts as a ferric reductase in different iron assimilation pathways of Escherichia coli (2011), Biochemistry, 50, 10951-10964.
Organisms: Escherichia coli
Substrates and products: Fe(III)-(N-2,3-dihydroxybenzoyl-Gly-Thr)3 + NADPH + H+ -> Fe(II) + (2,3-dihydroxybenzoyl-Gly-Thr)3 + NADP+; Fe(III)-(N-2,3-dihydroxybenzoyl-L-serine)3 + NADPH + H+ -> Fe(II) + (2,3-dihydroxybenzoyl-L-serine)3 + NADP+; Fe(III)-aerobactin + NADPH + H+ -> Fe(II) + aerobactin + NADP+; Fe(III)-bacillibactin + NADPH + H+ -> Fe(II) + bacillibacitin + NADP+; Fe(III)-dicitrate + NADPH + H+ -> Fe(II) + citrate + NADP+; Fe(III)-enterobactin + NADPH + H+ -> Fe(II) + enterobactin + NADP+; Fe(III)-vibriobactin + NADPH + H+ -> Fe(II) + vibriobactin + NADP+
Cofactors: FAD; NADPH
KM: 0.0004 mM for Fe(III)-enterobactin (wild type enzyme, in 50 mM Tris-HCl (pH 8.0) and 100 mM NaCl at 25°C); 0.0014 mM for Fe(III)-vibriobactin (wild type enzyme, in 50 mM Tris-HCl (pH 8.0) and 100 mM NaCl at 25°C); 0.0018 mM for Fe(III)-(N-2,3-dihydroxybenzoyl-L-serine)3 (wild type enzyme, in 50 mM Tris-HCl (pH 8.0) and 100 mM NaCl at 25°C); 0.0042 mM for Fe(III)-(N-2,3-dihydroxybenzoyl-Gly-Thr)3 (wild type enzyme, in 50 mM Tris-HCl (pH 8.0) and 100 mM NaCl at 25°C); 0.0059 mM for Fe(III)-enterobactin (mutant enzyme R130A, in 50 mM Tris-HCl (pH 8.0) and 100 mM NaCl at 25°C); 0.0078 mM for Fe(III)-enterobactin (mutant enzyme K55A, in 50 mM Tris-HCl (pH 8.0) and 100 mM NaCl at 25°C); 0.0134 mM for Fe(III)-dicitrate (wild type enzyme, in 50 mM Tris-HCl (pH 8.0) and 100 mM NaCl at 25°C); 0.036 mM for Fe(III)-(N-2,3-dihydroxybenzoyl-L-serine)3 (mutant enzyme R130A in 50 mM Tris-HCl (pH 8.0) and 100 mM NaCl at 25°C); 0.04 mM for Fe(III)-(N-2,3-dihydroxybenzoyl-L-serine)3 (mutant enzyme K55A, in 50 mM Tris-HCl (pH 8.0) and 100 mM NaCl at 25°C); 0.048 mM for Fe(III)-aerobactin (wild type enzyme, in 50 mM Tris-HCl (pH 8.0) and 100 mM NaCl at 25°C); 0.051 mM for Fe(III)-dicitrate (mutant enzyme K55A, in 50 mM Tris-HCl (pH 8.0) and 100 mM NaCl at 25°C); 0.066 mM for Fe(III)-dicitrate (mutant enzyme R130A, in 50 mM Tris-HCl (pH 8.0) and 100 mM NaCl at 25°C)
kcat/KM: 0.02 mM-1 s-1 for Fe(III)-aerobactin (wild type enzyme, in 50 mM Tris-HCl (pH 8.0) and 100 mM NaCl at 25°C); 0.032 mM-1 s-1 for Fe(III)-enterobactin (mutant enzyme K55A, in 50 mM Tris-HCl (pH 8.0) and 100 mM NaCl at 25°C); 0.076 mM-1 s-1 for Fe(III)-enterobactin (mutant enzyme R130A, in 50 mM Tris-HCl (pH 8.0) and 100 mM NaCl at 25°C); 0.091 mM-1 s-1 for Fe(III)-(N-2,3-dihydroxybenzoyl-L-serine)3 (mutant enzyme K55A, in 50 mM Tris-HCl (pH 8.0) and 100 mM NaCl at 25°C); 0.132 mM-1 s-1 for Fe(III)-(N-2,3-dihydroxybenzoyl-L-serine)3 (mutant enzyme R130A in 50 mM Tris-HCl (pH 8.0) and 100 mM NaCl at 25°C); 0.139 mM-1 s-1 for Fe(III)-dicitrate (mutant enzyme R130A, in 50 mM Tris-HCl (pH 8.0) and 100 mM NaCl at 25°C); 0.271 mM-1 s-1 for Fe(III)-dicitrate (mutant enzyme K55A, in 50 mM Tris-HCl (pH 8.0) and 100 mM NaCl at 25°C); 1.268 mM-1 s-1 for Fe(III)-vibriobactin (wild type enzyme, in 50 mM Tris-HCl (pH 8.0) and 100 mM NaCl at 25°C); 5.427 mM-1 s-1 for Fe(III)-dicitrate (wild type enzyme, in 50 mM Tris-HCl (pH 8.0) and 100 mM NaCl at 25°C); 8.211 mM-1 s-1 for Fe(III)-enterobactin (wild type enzyme, in 50 mM Tris-HCl (pH 8.0) and 100 mM NaCl at 25°C); 9.193 mM-1 s-1 for Fe(III)-(N-2,3-dihydroxybenzoyl-Gly-Thr)3 (wild type enzyme, in 50 mM Tris-HCl (pH 8.0) and 100 mM NaCl at 25°C); 23.35 mM-1 s-1 for Fe(III)-(N-2,3-dihydroxybenzoyl-L-serine)3 (wild type enzyme, in 50 mM Tris-HCl (pH 8.0) and 100 mM NaCl at 25°C)
Function: malfunction (the absence of YqjH slows growth); metabolism (YqjH represents a redox factor that enhances the efficiency of ferric iron assimilation during siderophore-dependent iron homeostasis and enhances siderophore utilization in different iron acquisition pathways, including assimilation of low-potential ferric substrates that are not reduced by common cellular cofactors)
Variants: K55A (the mutant shows strongly reduced activity compared to the wild type enzyme); R130A (the mutant shows strongly reduced activity compared to the wild type enzyme); R246A (the variant is rather unstable, showing precipitate formation and cofactor release during protein concentration)
Cloning: expressed in Escherichia coli BL21 cells
Purification: Strep-Tactin column chromatography
Names used: ferric siderophore reductase; YqjH

Sato, J.; Takeda, K.; Nishiyama, R.; Watanabe, T.; Abo, M.; Yoshimura, E.; Nakagawa, J.; Abe, A.; Kawasaki, S.; Niimura, Y. Synechocystis ferredoxin-NADP+ oxidoreductase is capable of functioning as ferric reductase and of driving the Fenton reaction in the absence or presence of free flavin (2011), Biometals, 24, 311-321.
Organisms: Synechocystis sp.
Natural substrates and products: 2 Fe(II)-siderophore + NADP+ + H+ -> 2 Fe(III)-siderophore + NADPH; DNA degradation occurring in the presence of NADPH, Fe(III)-EDTA and hydrogen peroxide is potently enhanced by the purified enzyme, indicating that the enzyme may drive the Fenton reaction, reducing ferric iron to ferrous iron when it evokes the Fenton reaction
Substrates and products: 2 Fe(II) + NADP+ + H+ -> 2 Fe(III) + NADPH; 2 Fe(II)-cytochrome c + NADP+ + H+ -> 2 Fe(III)-cytochrome c + NADPH; 2 ferricyanide + NADPH -> 2 ferrocyanide + NADP+ + H+; 2 ferrocyanide + NADP+ + H+ -> 2 ferricyanide + NADPH; 2,6-dichloroindophenol + NADPH + H+ -> ? (best substrate in the presence and absence of FAD); cytochrome c + NADPH + H+ -> ?; Fe(III)-citrate + NADPH + H+ -> ?; Fe(III)-deferoxamine + NADPH + H+ -> ?; Fe(III)-diethylenetriamine-N,N,N',N'',N''-pentaacetate + NADPH + H+ -> Fe(II) + diethylenetriamine-N,N,N',N'',N''-pentaacetate + NADP+ + H+; Fe(III)-EDTA + NADPH + H+ -> Fe(II) + EDTA + NADP+ + H+; Fe(III)-ferrichrome + NADPH + H+ -> ?; Fe(III)-nitrilotriacetic acid + NADPH + H+ -> ?; ferric ammonium citrate + NADPH + H+ -> ?; ferritin + NADPH + H+ -> ?; no activity with NADH. In the absence of FAD, the enzyme shows no activity towards ferric citrate, Fe(III)-ferrichrome, Fe(III)-deferoxamine, Fe(III)-nitrilotriacetic acid, and transferrin; the purified enzyme reacts with cytochrome c, ferricyanide and 2,6-dichloroindophenol, the flavin-independent NADPH oxidoreductase elicites NADPH oxidation activity during reduction of t-butyl hydroperoxide in the presence of Fe(III)-EDTA; tert-butyl hydroperoxide + NADPH + H+ -> ?; transferrin + NADPH + H+ -> ?
Cofactors: the enzyme is flavin-independent; NADPH
Activators (+): flavin (the enzyme is able to reduce iron compounds in the absence of free flavin, but the ferric reduction by the enzyme is enhanced by the addition of free flavin n the presence of natural chelate iron compounds but also synthetic chelate iron compounds)
KM: 0.0168 mM for Fe(III)-EDTA (in the presence of FAD, in 50 mM sodium phosphate buffer (pH 7.0) containing 0.2 mM NADPH at 25°C); 0.0276 mM for Fe(III)-citrate (in the presence of FAD, in 50 mM sodium phosphate buffer (pH 7.0) containing 0.2 mM NADPH at 25°C); 0.16 mM for Fe(III)-citrate (in the absence of FAD, in 50 mM sodium phosphate buffer (pH 7.0) containing 0.2 mM NADPH at 25°C); 0.5762 mM for Fe(III)-EDTA (in the absence of FAD, in 50 mM sodium phosphate buffer (pH 7.0) containing 0.2 mM NADPH at 25°C)
kcat: 0.24 s-1 for Fe(III)-citrate (in the absence of FAD, in 50 mM sodium phosphate buffer (pH 7.0) containing 0.2 mM NADPH at 25°C); 0.95 s-1 for Fe(III)-EDTA (in the absence of FAD, in 50 mM sodium phosphate buffer (pH 7.0) containing 0.2 mM NADPH at 25°C); 1.11 s-1 for Fe(III)-citrate (in the presence of FAD, in 50 mM sodium phosphate buffer (pH 7.0) containing 0.2 mM NADPH at 25°C); 2 s-1 for Fe(III)-EDTA (in the presence of FAD, in 50 mM sodium phosphate buffer (pH 7.0) containing 0.2 mM NADPH at 25°C)
kcat/KM: 0.12 mM-1 s-1 for Fe(III)-EDTA (in the absence of FAD, in 50 mM sodium phosphate buffer (pH 7.0) containing 0.2 mM NADPH at 25°C); 1.59 mM-1 s-1 for Fe(III)-citrate (in the absence of FAD, in 50 mM sodium phosphate buffer (pH 7.0) containing 0.2 mM NADPH at 25°C); 41 mM-1 s-1 for Fe(III)-citrate (in the presence of FAD, in 50 mM sodium phosphate buffer (pH 7.0) containing 0.2 mM NADPH at 25°C); 122 mM-1 s-1 for Fe(III)-EDTA (in the presence of FAD, in 50 mM sodium phosphate buffer (pH 7.0) containing 0.2 mM NADPH at 25°C)
Specific activity: 0.02 µmol/min/mg (crude extract, using tert-butyl hydroperoxide as substrate, in 50 mM sodium phosphate buffer (pH 7.0) containing 0.2 mM NADPH at 25°C); 0.91 µmol/min/mg (after 45.5fold purification, using tert-butyl hydroperoxide as substrate, in 50 mM sodium phosphate buffer (pH 7.0) containing 0.2 mM NADPH at 25°C)
Function: metabolism (the enzyme is driving the Fenton reaction)
Subunits: homodimer (2 * 34000, SDS-PAGE)
Molecular weight: 34000 Da (2 * 34000, SDS-PAGE); 60000 Da (gel filtration)
Cloning: expressed in Escherichia coli strain JM109
Purification: ammonium sulfate precipitation, butyl Toyopearl column chromatography, DEAE Sepharose column chromatography, POROS HQ-H column chromatography, and Red Sepharose column chromatography; native enzyme
Names used: ferredoxin-NADP(+) oxidoreductase; ferredoxin-NADP+ oxidoreductase; FNR(S); FNRS

Wang, S.; Wu, Y.; Outten, F. Fur and the novel regulator Yqji control transcription of the ferric reductase gene yqjh in Escherichia coli (2011), J. Bacteriol., 193, 563-574.
Organisms: Escherichia coli, Escherichia coli MG1655
Substrates and products: Fe(III)-EDTA + NADPH + H+ -> Fe(II) + EDTA + NADP+ [Escherichia coli, Escherichia coli MG1655]; ferric enterobactin + NADPH + H+ -> ? (weak activity) [Escherichia coli, Escherichia coli MG1655]; the enzyme shows no ferric reductase activity toward ferric chloride [Escherichia coli, Escherichia coli MG1655]
Cofactors: FAD (the enzyme uses FADH2/FAD as a covalently bound cofactor rather than a substrate) [Escherichia coli]; NADPH (dependent on) [Escherichia coli]
KM: 0.033 mM for Fe(III)-EDTA (at pH 7.5 and 37°C) [Escherichia coli]; 0.043 mM for NADPH (at pH 7.5 and 37°C) [Escherichia coli]
Specific activity: 0.001 µmol/min/mg (using ferric enterobactin as substrate, at pH 7.5 and 37°C) [Escherichia coli]; 0.022 µmol/min/mg (using Fe(III)-EDTA as substrate, at pH 7.5 and 37°C) [Escherichia coli]
Function: malfunction (deletion of yqjH increases nickel toxicity) [Escherichia coli]; physiological function (the enzyme is required for iron homeostasis in Escherichia coli) [Escherichia coli]
Expression: down-regulated (addition of Fe2+ decreases yqjH expression starting at 100 nM, with a maximum repression of 4fold occurring at 0.01 mM Fe2+. Addition of CoCl2 concentrations of more than 500 nM also repress yqjH expression by about 50%) [Escherichia coli]; up-regulated (YqjI-dependent transcriptional repression is reduced when cells are exposed to elevated nickel levels, resulting in increased expression of yqjH. Upon addition of NiCl2, yqjH expression increases starting at 100 nM NiCl2, with maximum induction by 0.001 mM NiCl2 (42%). Deletion of yqjI leads to constitutive expression levels of yqjH that are 30fold higher than wild type basal expression levels) [Escherichia coli]
Cloning: expressed in Escherichia coli BL21(DE3) cells [Escherichia coli]
Purification: HiTrap DEAE column chromatography, Superdex 75 gel filtration [Escherichia coli]
Names used: ferric reductase [Escherichia coli]; YqjH [Escherichia coli]

Robinson, N.; Procter, C.; Connolly, E.; Guerinot, M. A ferric-chelate reductase for iron uptake from soils (1999), Nature, 397, 694-697.
Organisms: Arabidopsis thaliana
Substrates and products: Fe(II) + an apo-siderophore + NADP+ + H+ -> an Fe(III)-siderophore + NADPH
Cofactors: FAD; NADPH
Expression: down-regulated (FRO2 transcript shows abundance under iron deficiency. The addition of 300 mM bathocuproine disulfonic acid further reduces FRO2 transcript abundance in plants grown under high-iron conditions for 3 days)
Localisation: membrane
Source tissue: root
Subunits: x * 81500, SDS-PAGE
Molecular weight: 81500 Da (x * 81500, SDS-PAGE)
pI: 9.4 (calculated from amino acid sequence)
Cloning: expressed in Escherichia coli DH10B cells
Names used: ferric-chelate reductase; FRO2

Waters, B.; Blevins, D.; Eide, D. Characterization of FRO1, a pea ferric-chelate reductase involved in root iron acquisition (2002), Plant Physiol., 129, 85-94.
Organisms: Pisum sativum
Substrates and products: Fe(III)-EDTA + NADPH + H+ -> Fe(II) + EDTA + NADP+
Function: physiological function (the enzyme is involved in root iron acquisition)
Expression: up-regulated (the enzyme is expressed at high levels in iron-deficient roots)
Source tissue: leaf (detected in mesophyll and parenchyma cells); root (detected throughout the root, but most abundant in the outer epidermal cells); root nodule (detected in the infection zone and nitrogen-fixing region)
Subunits: x * 80500, calculated from amino acid sequence
Molecular weight: 80500 Da (x * 80500, calculated from amino acid sequence)
Cloning: expressed in Saccharomyces cerevisiae strain DY1457
Names used: Fe(III)-chelate reductase; ferric-chelate reductase; FRO1

Escudero, R.; Gomez-Gallego, M.; Romano, S.; Fernandez, I.; Gutierrez-Alonso, A.; Sierra, M.A.; Lopez-Rayo, S.; Nadal, P.; Lucena, J.J. Biological activity of Fe(III) aquo-complexes towards ferric chelate reductase (FCR) (2012), Org. Biomol. Chem., 10, 2272-2281.
Organisms: Cucumis sativus
Protein: cv. Ashley
Natural substrates and products: 2 Fe(II)-siderophore + NADP+ + H+ <=> 2 Fe(III)-siderophore + NADPH
Substrates and products: Fe(III)-o,o-EDDHA I + NADPH -> Fe(II)-o,o-EDDHA I + NADP+ + H+ (i.e. ethylenediaminebis(o-hydroxyphenyl)acetic acid); the enzyme is able to effectively reduce synthetic ferric chelates, which are octahedral Fe(III) complexes derived from polyaminocarboxylic acids, the process requires the generation of a coordination vacancy in the Fe(III)L6 complex I and the incorporation of a water molecule, photometric titration, overview
Cofactors: NADP+ (dependent on); NADPH (dependent on)
Function: physiological function (the process known as Strategy I, occurs in the rhizosphere and is mediated by the FRO2, a ferric chelate reductase enzyme. Once reduced, the Fe(II) is taken up into the cells by the IRT1, a specific transport system)
Localisation: membrane
Source tissue: root
Names used: FCR; ferric chelate reductase

Chandel, G.; Dubey, M.; Gupta, S.; Patil, A.H.; Rao, A.R. Identification and characterization of a grain micronutrient-related OsFRO2 rice gene ortholog from micronutrient-rich little millet (Panicum sumatrense) (2017), 3 Biotech, 7, 80 .
Organisms: Oryza sativa, Panicum sumatrense, Panicum sumatrense RLM-37
Protein: A0A1U9W5F0 [Panicum sumatrense, Panicum sumatrense RLM-37]
Natural substrates and products: 2 Fe(III)-siderophore + NADPH -> 2 Fe(II)-siderophore + NADP+ + H+ [Oryza sativa, Panicum sumatrense, Panicum sumatrense RLM-37]
Cofactors: NADPH [Oryza sativa, Panicum sumatrense]
Function: enzyme molecular dynamics simulation, overview [Oryza sativa, Panicum sumatrense]
Subunits: three-dimensional structure, generated through threading-based method, and domain analysis, comparison with X-ray and NMR structures, and structure comparison with the enzyme from Panicum sumatrense [Oryza sativa]; three-dimensional structure, generated through threading-based method, and domain analysis. The enzyme contains an N-terminal domain (residues 1-51), a ferric reductase domain (residues 52-136), a linker helix (residues 137-165), a Nox_Duox_Like_FAD domain (165-355) and a helix+ C-terminal domain, analysis of secondary structure. Structure comparison with the enzyme from Oryza sativa [Panicum sumatrense]
Cloning: gene FRO2, DNA and amino acid sequence determination and analysis, sequence comparison, the predicted gene structure shows the presence of 6 exons and 5 introns and its protein sequence contains ferric reductase and NOX_Duox_Like_FAD_NADP domains [Panicum sumatrense]; gene FRO2, sequence comparison, the predicted gene structure shows the presence of 6 exons and 5 introns and its protein sequence contains ferric reductase and NOX_Duox_Like_FAD_NADP domains [Oryza sativa]
Names used: FCR-LM [Panicum sumatrense]; FCR-Os [Oryza sativa]; ferric chelate reductase [Oryza sativa, Panicum sumatrense]; FRO2 [Oryza sativa, Panicum sumatrense]

Umezawa, S.; Konishi, S.; Kino, K. Development of a synthesis method for odor sesquiterpenoid, (-)-rotundone, using non-heme Fe2+-chelate catalyst and ferric-chelate reductase (2019), Biosci. Biotechnol. Biochem., 83, 1875-1883.
Organisms: Escherichia coli
Natural substrates and products: 2 Fe(II)-siderophore + NADP+ + H+ -> 2 Fe(III)-siderophore + NADPH
Substrates and products: 2 Fe(III)-dicitrate + NADPH -> 2 Fe(II)-dicitrate + NADP+ + H+; 2 Fe(III)-EDTA + NADH -> 2 Fe(II)-EDTA + NAD+ + H+; 2 Fe(III)-EDTA + NADPH -> 2 Fe(II)-EDTA + NADP+ + H+; Fe2+ + NADPH -> Fe3+ + NADP+ + H+
Cloning: expressed in Escherichia coli BL21(DE3) cells
Purification: HisTrap column chromatography
Names used: YqjH

Umezawa, S.; Akao, H.; Kubota, M.; Kino, K. Chemoenzymatic oxygenation method for sesquiterpenoid synthesis based on Fe-chelate and ferric-chelate reductase (2020), Biosci. Biotechnol. Biochem., 84, 780-788.
Organisms: Escherichia coli
Substrates and products: 2 Fe(III)-(1,10-phenanthroline)3 + NADPH -> 2 Fe(II)-(1,10-phenanthroline)3 + NADP+ + H+; 2 Fe(III)-(catechol)2 + NADPH -> 2 Fe(II)-(catechol)2 + NADP+ + H+; 2 Fe(III)-(citrate)2 + NADPH -> 2 Fe(II)-(citrate)2 + NADP+ + H+; 2 Fe(III)-(L-DOPA)2 + NADPH -> 2 Fe(II)-(L-DOPA)2 + NADP+ + H+ (highest specific activity); 2 Fe(III)-cyclam + NADPH -> 2 Fe(II)-cyclam + NADP+ + H+ (lowest specific activity); 2 Fe(III)-diethylenetriaminepentaacetate + NADPH -> 2 Fe(II)-diethylenetriaminepentaacetate + NADP+ + H+; 2 Fe(III)-EDTA + NADPH -> 2 Fe(II)-EDTA + NADP+ + H+; 2 Fe(III)-nitrilotriacetic acid + NADPH -> 2 Fe(II)-nitrilotriacetic acid + NADP+ + H+; 2 Fe(III)-tris(2-pyridylmethyl)amine + NADPH -> 2 Fe(II)-tris(2-pyridylmethyl)amine + NADP+ + H+
Cofactors: NADPH
Specific activity: 0.0035 µmol/min/mg (with Fe(III)-cyclam as substrate, at pH 7.0 and 30°C); 0.0204 µmol/min/mg (with Fe(III)-diethylenetriaminepentaacetate as substrate, at pH 7.0 and 30°C); 0.0294 µmol/min/mg (with Fe(III)-(citrate)2 as substrate, at pH 7.0 and 30°C); 0.0333 µmol/min/mg (with Fe(III)-tris(2-pyridylmethyl)amine as substrate, at pH 7.0 and 30°C); 0.0393 µmol/min/mg (with Fe(III)-EDTA as substrate, at pH 7.0 and 30°C); 0.0408 µmol/min/mg (with Fe(III)-(1,10-phenanthroline)3 as substrate, at pH 7.0 and 30°C); 0.0454 µmol/min/mg (with Fe(III)-(catechol)2 as substrate, at pH 7.0 and 30°C); 0.047 µmol/min/mg (with Fe(III)-nitrilotriacetic acid as substrate, at pH 7.0 and 30°C); 0.0907 µmol/min/mg (with Fe(III)-(L-DOPA)2 as substrate, at pH 7.0 and 30°C)
Cloning: expressed in Escherichia coli BL21(DE3) cells
Purification: HisTrap column chromatography
Names used: YqjH

Li, L.; Ye, L.; Kong, Q.; Shou, H. A vacuolar membrane ferric-chelate reductase, OsFRO1, alleviates Fe toxicity in rice (Oryza sativa L.) (2019), Front. Plant Sci., 10, 700.
Organisms: Oryza sativa Japonica Group
Protein: cultivar Dongjin
Natural substrates and products: 2 Fe(III)-siderophore + NADPH -> 2 Fe(II)-siderophore + NADP+ + H+
Cofactors: FAD; NADPH
Function: malfunction (isoform FRO1 knockdown reduces reactive oxygen species accumulation caused by excess iron stress); metabolism (the enzyme makes the vacuolar stored iron available to the cytoplasm through Fe(II) or chelated Fe(II) transporters); physiological function (the enzyme plays an important role to maintain iron homeostasis between the cytoplasm and vacuole in rice .Transgenic plants overexpressing isoform FRO1 are more sensitive to Fe toxicity)
Expression: down-regulated (enzyme transcript abundance is decreased under excess Fe conditions)
Localisation: vacuolar membrane
Source tissue: leaf (the basal level of isoform FRO1 in leaves is 1000times as high as that in roots); root
Cloning: expressed in Saccharomyces cerevisiae strain BJ2168
Names used: Fe (III) chelate reductase; FRO1

Sagi-Kazar, M.; Zelenyanszki, H.; Mueller, B.; Cseh, B.; Gyuris, B.; Farkas, S.Z.; Fodor, F.; Toth, B.; Kovacs, B.; Koncz, A.; Visnovitz, T.; Buzas, E.I.; Bankuti, B.; Banati, F.; Szenthe, K.; Solti, A. Supraoptimal iron nutrition of Brassica napus plants suppresses the iron uptake of chloroplasts by down-regulating chloroplast ferric chelate reductase (2021), Front. Plant Sci., 12, 658987.
Organisms: Brassica napus
Protein: cultivar DK Exquisite
Substrates and products: 2 Fe(III)-citrate + NADPH -> 2 Fe(II)-citrate + NADP+ + H+; 2 Fe(III)-EDTA + NADPH -> 2 Fe(II)-EDTA + NADP+ + H+
Cofactors: FAD; NADPH
Metals and ions: Mg2+ (2 mM used in assay conditions)
KM: 0.02207 mM for Fe(III)-EDTA (at optimal iron nutrition, pH and temperature not specified in the publication); 0.02346 mM for Fe(III)-EDTA (at iron deficiency, pH and temperature not specified in the publication); 0.03022 mM for Fe(III)-citrate (at suboptimal iron nutrition, pH and temperature not specified in the publication); 0.04637 mM for Fe(III)-citrate (at iron deficiency, pH and temperature not specified in the publication); 0.047 mM for Fe(III)-citrate (at optimal iron nutrition, pH and temperature not specified in the publication); 0.05252 mM for Fe(III)-EDTA (at suboptimal iron nutrition, pH and temperature not specified in the publication)
Expression: iron deficiency does not increase isoform FRO7 expression
Localisation: chloroplast (inner chloroplast envelope membrane)
Source tissue: leaf
Thermal stability: 57.5 °C (melting temperature)
Cloning: expressed in Phaseolus vulgaris leaf chloroplasts
Names used: FCR; ferric reductase oxidase 7; FRO7